IPO7 (importin 7)
Signalling relations curated in SPIKE. Organism: Homo sapiens.

- Upstream: MYC activates (+) IPO7 by transcription regulation. MYC putative target genes [Zeller 2006, PMID 17093053]
- Interacts with: TRAF6 (Y2H) [PMID 14743216, 17145710]; TNFRSF1B (Y2H) [PMID 14743216, 17145710]; IKBKG (Y2H) [PMID 14743216, 17145710]; CFTR (Y2H) [PMID 17145710]; RAN (Y2H) [PMID 17145710]; YWHAZ [PMID 15161933]; GRB2 (Y2H) [PMID 17145710]; TRADD (Y2H) [PMID 14743216, 17145710]